Relations of Homo sapiens RPS29P3 in Comparative Toxicogenomics Database, through Pathway Commons

RPS29P3 is affected by chloropicrin [PMID 26352163].